Relations of Homo sapiens PLAAT3 in HumanCyc, through Pathway Commons
Pathway Commons derived these pairs by rule from the database's reactions. Any PMIDs belong to those reactions, and may not test the pair.

PLAAT3 catalyses a step that follows the step catalysed by CEPT1 [PMID 1904318, 2925608, 2925633, 8083230, 9417066, 9705332 and 21 more]; CHPT1 [PMID 22825852]; LPCAT1 [PMID 1904318, 2925608, 8083230, 9417066, 9705332, 10085124 and 21 more]; LPCAT2 [PMID 1904318, 2925608, 8083230, 9417066, 9705332, 10085124 and 21 more]; LPCAT3 [PMID 1904318, 2925608, 2925633, 8083230, 9417066, 9705332 and 26 more]; LPCAT4 [PMID 1904318, 2925608, 2925633, 8083230, 9417066, 9705332 and 26 more]; PEDS1 [PMID 4150797, 24747663].
PLAAT3 catalyses a step that precedes the step catalysed by CLC [PMID 22825852]; LGALS13 [PMID 22825852]; LPCAT1 [PMID 1904318, 2925608, 8083230, 9417066, 9705332, 10085124 and 19 more]; LPCAT2 [PMID 1904318, 2925608, 8083230, 9417066, 9705332, 10085124 and 19 more]; LPCAT3 [PMID 1904318, 2925608, 2925633, 8083230, 9417066, 9705332 and 24 more]; LPCAT4 [PMID 1904318, 2925608, 2925633, 8083230, 9417066, 9705332 and 24 more]; LYPLA1 [PMID 22825852]; LYPLA2 [PMID 22825852]; PLA2G15 [PMID 22825852]; PNPLA6 [PMID 12514188, 15044461, 16799181, 17015841, 18086666, 22605381 and 3 more].